# NIF3L1
Organism: Homo sapiens

Complexes listed under this subunit:
1. HT_DM_Cluster430: QPCT, NIF3L1, QPCTL [Compleat; PMID 22036573]